Pathway figure: Therapeutic modulation of the TP53 pathway
Paper: Dysfunction of the TP53 tumor suppressor gene in lymphoid malignancies. Zijun Y. Xu-Monette, et al. Blood. 2012 Apr 19;119(16):3668-3683. PMC3335376, Figure 8
Automatic matches of the figure's words to Homo sapiens gene names (unchecked): ATM, ATR, MDM2, JMY, MTBP, PTEN, SOX4, PML, TDG, BLM, WRN, MIF, IL6, STAT3, FADD, CFLAR, BID, MEI1, XIAP

Caption: Therapeutic modulation of the TP53 pathway. Strategies to activate p53 functions or p53-independent apoptotic pathways have been explored in p53-wt or p53-mut cancer cells. (1) Induction and activation of p53 by stress within the nucleus, including DNA damage caused by alkylating agents, DNA-intercalating agents, base analogs, irradiation, and ROS. Mitotic inhibitors and cell cycle-mediated drugs also effectively activate p53. (2) Therapeutic gene delivery of p53 and pharmacologic activation of p53 mutant. (3) Antagonism of MDM2-mediated degradation by MDM2 inhibitors and proteasome inhibitors. (4) Activation of the extrinsic apoptotic pathway by tumor necrosis factor-related apoptosis-inducing ligand (TRAIL) and agonistic anti-TNF antibodies, or CFLAR/c-Flip inhibitors. (5) Enhancement of the intrinsic mitochondrial pathway of apoptosis by targeting Bcl-2 and IAP family members, or by directly activating caspases or BAX/BAK. (6) Induction of p53-independent apoptosis by various compounds and agents, mostly via the mitochondrial pathway and ROS generation. (7) Inhibition of survival pathways, including NF-κB, PI3K/Akt, and autophagy. (8) Induction of apoptosis by Cr(VI) through the calcium/Ca2+-calpain pathway and mitochondrial pathway induced by oxidative stress. (9) Increased unfolded/misfolded proteins that can be induced by proteasome inhibitors (Syrbactin, bortezomib), and increased intracellular Ca2+ concentration that can be induced by TG, can induce ER stress and autophagic cell death in several cancer cells.
